Pathway: isopentenyl diphosphate biosynthesis via DXP pathway
Organism: Escherichia coli O9:H4 (strain HS)

Class: Isoprenoid biosynthesis

Sub-pathway: isopentenyl diphosphate from 1-deoxy-D-xylulose 5-phosphate
Step 2 of 6: 2-C-methyl-D-erythritol 4-phosphate cytidylyltransferase, gene ispD (EcHS_A2885), UniProt A8A3M6, EC 2.7.7.60
  2-C-methyl-D-erythritol 4-phosphate + CTP + H(+) = 4-CDP-2-C-methyl-D-erythritol + diphosphate [RHEA:13429]
  Evidence for the pathway: by sequence model
Step 3 of 6: 4-diphosphocytidyl-2-C-methyl-D-erythritol kinase, gene ispE (EcHS_A1313), UniProt A7ZZE4, EC 2.7.1.148
  4-CDP-2-C-methyl-D-erythritol + ATP = 4-CDP-2-C-methyl-D-erythritol 2-phosphate + ADP + H(+) [RHEA:18437]
  Evidence for the pathway: by sequence model
Step 4 of 6: 2-C-methyl-D-erythritol 2,4-cyclodiphosphate synthase, gene ispF (EcHS_A2884), UniProt A8A3M5, EC 4.6.1.12
  4-CDP-2-C-methyl-D-erythritol 2-phosphate = 2-C-methyl-D-erythritol 2,4-cyclic diphosphate + CMP [RHEA:23864]
  Cofactors: a divalent metal cation
  Function: Involved in the biosynthesis of isopentenyl diphosphate (IPP) and dimethylallyl diphosphate (DMAPP), two major building blocks of isoprenoid compounds. Catalyzes the conversion of 4-diphosphocytidyl-2-C-methyl-D-erythritol 2-phosphate (CDP-ME2P) to 2-C-methyl-D-erythritol 2,4-cyclodiphosphate (ME-CPP) with a corresponding release of cytidine 5-monophosphate (CMP).
  Evidence for the pathway: by sequence model
Step 5 of 6: 4-hydroxy-3-methylbut-2-en-1-yl diphosphate synthase (flavodoxin), gene ispG (EcHS_A2666), UniProt A8A321, EC 1.17.7.3
  (2E)-4-hydroxy-3-methylbut-2-enyl diphosphate + oxidized [flavodoxin] + H2O + 2 H(+) = 2-C-methyl-D-erythritol 2,4-cyclic diphosphate + reduced [flavodoxin] [RHEA:43604]
  Cofactors: [4Fe-4S] cluster
  Evidence for the pathway: by sequence model
Step 6 of 6: 4-hydroxy-3-methylbut-2-enyl diphosphate reductase, gene ispH (EcHS_A0031), UniProt A7ZVX7, EC 1.17.7.4
  isopentenyl diphosphate + 2 oxidized [2Fe-2S]-[ferredoxin] + H2O = (2E)-4-hydroxy-3-methylbut-2-enyl diphosphate + 2 reduced [2Fe-2S]-[ferredoxin] + 2 H(+) [RHEA:24488]
  dimethylallyl diphosphate + 2 oxidized [2Fe-2S]-[ferredoxin] + H2O = (2E)-4-hydroxy-3-methylbut-2-enyl diphosphate + 2 reduced [2Fe-2S]-[ferredoxin] + 2 H(+) [RHEA:24825]
  Cofactors: [4Fe-4S] cluster
  Function: Catalyzes the conversion of 1-hydroxy-2-methyl-2-(E)-butenyl 4-diphosphate (HMBPP) into a mixture of isopentenyl diphosphate (IPP) and dimethylallyl diphosphate (DMAPP). Acts in the terminal step of the DOXP/MEP pathway for isoprenoid precursor biosynthesis.
  Evidence for the pathway: by sequence model
